CYFIP1: pathway-derived functional interactions
Reactome functional interaction network. Organism: Homo sapiens.

CYFIP1 is acted on by [catalysis] ABL1, MAPK1, MAPK3.
CYFIP1 is functionally linked, without direction, to [same complex, shared input] ACTB, ACTG1, ACTR2, ACTR3, ARPC1A, ARPC1B, ARPC2, ARPC3, ARPC4, ARPC5, BAIAP2, RAC1, RAC3.
CYFIP1 is functionally linked, without direction, to [same complex] ABI1, BRK1, NCKAP1, NCKAP1L, WASF1, WASF2.